Possible Homo sapiens genes, matched automatically to the figure's text: NANOG, MYC, FOXA1, CD44

Caption: Schematic representation of signal contributes to CSC phenotype. (a) Wnt proteins bind to both frizzled receptor proteins and the co-receptor LRP5/6. This binding further facilitates the activation of β-catenin. Activated β-catenin translocates into nucleus and promotes Wnt downstream gene transcription. Furthermore, Wnt/β-catenin induced hTERT also acts as a transcriptional factor, resulting a positive feedback in the enhanced expression of Wnt target genes that leads to cancer-promoting functions and CSC phenotypes. (b) Sonic Hedgehog pathway is initiated by binding one of the three secreted Hedgehog ligands to its receptor. This binding releases Smoothened that modulates the expression of three Gli zinc-finger transcription factors. (c) The Notch receptor is activated by ligand binding, which is presented by a neighboring cell. Notch activation releases an active fragment, NICD. NICD then translocates into the nucleus and promotes the expression of targeted genes. Notch-dependent signaling induces several genes associated with differentiation, survival, stemness, and EMT, which all relate to PCa progression and metastasis. Further, Notch signaling is often activated by hypoxia through HIF-1α. CSC: cancer stem cell; PCa: prostate cancer; hTERT: human telomerase reverse transcriptase; LRP: low-density lipoprotein receptor-related protein; Gli: glioma-associated oncogene homolog; Sox 2: sex determining region Y-box 2; FOXA1/A2: forkhead box A1/A2; NICD: notch intracellular domain; HIF-1α: hypoxia-inducible factor 1 subunit alpha; EMT: epithelial-to-mesenchymal transition; Bcl2: B-cell lymphoma 2; Oct4: octamer-binding transcription factor 4.
Paper: The regulatory pathways leading to stem-like cells underlie prostate cancer progression. Chun-Jung Lin, et al. Asian J Androl. 2019 May-Jun;21(3):233-240. PMC6498735, F1
Pathway figure: Regulatory pathways leading to stem-like cells underlie prostate cancer progression
